7,8-dihydroneopterin triphosphate biosynthesis in Escherichia coli O1:K1 / APEC

Class: Cofactor biosynthesis

Sub-pathway: 7,8-dihydroneopterin triphosphate from GTP
Step 1 of 1: GTP cyclohydrolase 1, gene folE (Ecok1_20590), UniProt A1AD13, EC 3.5.4.16
  GTP + H2O = 7,8-dihydroneopterin 3'-triphosphate + formate + H(+) [RHEA:17473]
  Evidence for the pathway: by sequence model
